exochelin biosynthetic gene cluster from Mycolicibacterium smegmatis MC2 155 (MIBiG BGC0000351)

Organism: Mycolicibacterium smegmatis MC2 155 (NCBI taxon 246196)
Biosynthetic class: NRPS, Type I
Locus: AF027770.1, positions 2531-26900
Annotation: completeness unknown, quality questionable.

Compounds
exochelin: bioactivity: siderophore

Genes, in cluster order
AAC82548.1 (589 aa, + strand): unknown. predicted role: transport
fxbB (AAC82549.1; 2569 aa, + strand): FxbB. predicted role: biosynthetic; domain order AMP-binding - PCP - Epimerization - TIGR01720 - Condensation_DCL - AMP-binding - PCP - Condensation_DCL
fxbC (AAC82550.1; 4976 aa, + strand): FxbC. predicted role: biosynthetic; domain order AMP-binding - PCP - Epimerization - TIGR01720 - Condensation_DCL - AMP-binding - PCP - Epimerization - TIGR01720 - Condensation_DCL - AMP-binding - PCP - Condensation_LCL - AMP-binding - PCP - Thioesterase

References: PMID 9721311, PMID 9720878